A KEGG ortholog group

Functional classification
- KEGG Orthology (KO) > Brite Hierarchies > Protein families: signaling and cellular processes > Bacterial motility proteins
- Bacterial motility proteins > Flagellar system > Flagellar assembly proteins > Others

The ortholog described above: flagellar protein FlaI
KEGG ortholog K06604
Symbol: flaI

References
- Stewart BJ and McCarter LL. Vibrio parahaemolyticus FlaJ, a homologue of FliS, is required for production of a flagellin. Mol Microbiol 20:137-49 (1996) PMID:8861212
